Curated chemical-gene interactions, Comparative Toxicogenomics Database
Organism: Rodentia

Interactions in context:
- the compound binds to and results in increased activity of NR1I3 protein (PMID 16054614)

Compound: 2,2-(2-chlorophenyl-4'-chlorophenyl)-1,1-dichloroethene (MeSH C054919)
